Text mining of the figure suggests these Homo sapiens genes: AKT2, AKT3, AKT1, RPS6KB1, RPS6KB2, MCL1, EEF2K, PARP1, PARP2, PARP3, TIPARP, PARP6, PARP8, PARP10, PARP15, PARP4, TNKS, PARP14, PARP16, PARP11, PARP12, TNKS2, PARP9

Caption: Regulatory signaling pathway of autophagy and apoptosis induced by TBMS1
Paper: Tubeimoside-1, a triterpenoid saponin, induces cytoprotective autophagy in human breast cancer cells in vitro via Akt-mediated pathway. Shi-long Jiang, et al. Acta Pharmacol Sin. 2019 Jul;40(7):919-928. PMC6786367, Fig. 7
Pathway figure: Regulatory signaling pathway of autophagy and apoptosis induced by TBMS1
